MNXR165395: [RNA-polymerase]-subunit kinase

Reaction: [DNA-directed RNA polymerase] (MNXM1090296) + ATP (MNXM3) = phospho-[DNA-directed RNA polymerase] (MNXM1090297) + ADP (MNXM40333)
Not balanced or not checked.
Compounds:
- [DNA-directed RNA polymerase] (MNXM1090296; rheaG:11321)
- ATP (MNXM3; chebi:30616), C10H12N5O13P3, charge -4, SMILES NC1=NC=NC2=C1N=CN2[C@@H]1O[C@H](COP(=O)([O-])OP(=O)([O-])OP(=O)([O-])[O-])[C@@H](O)[C@H]1O
- phospho-[DNA-directed RNA polymerase] (MNXM1090297; rheaG:11322)
- ADP (MNXM40333; chebi:456216), C10H12N5O10P2, charge -3, SMILES NC1=NC=NC2=C1N=CN2[C@@H]1O[C@H](COP(=O)([O-])OP(=O)([O-])[O-])[C@@H](O)[C@H]1O
EC numbers: 2.7.11.23 ([RNA-polymerase]-subunit kinase)

The same reaction in each source database:
- Rhea 10216: [DNA-directed RNA polymerase] + ATP = phospho-[DNA-directed RNA polymerase] + ADP + H(+)
